Ortholog: guanylate-binding protein 6
KEGG ortholog K20908
Symbol: GBP6

[Functional classification]
KEGG Orthology (KO) > Not Included in Pathway or Brite > Unclassified: signaling and cellular processes > Signaling proteins

[Genes in model organisms]
Homo sapiens (human): GBP6
Mus musculus (house mouse): Gbp6, Gbp4, Gbp9, Gbp10, Gbp11, Gbp8
Rattus norvegicus (rat): Gbp6

[References]
Kim BH et al. A family of IFN-gamma-inducible 65-kD GTPases protects against bacterial infection. Science 332:717-21 (2011) PMID:21551061
